*Steroid Biosynthesis in an unnamed organism
Subsystem of  (BioModels MODEL2408040003), a genome-scale metabolic model of an unnamed organism. It holds 38 reactions and 23 genes.

1. 3-beta-hydroxysteroid-delta(8),delta(7)-isomerase (EBP2r), EC 5.3.3.5
   Zymostenol → Lathosterol  (E.R.)
   Genes: LdBPK_161410

2. Lathosterol oxidase (LSTO2r), EC 1.14.21.6
   H + Nicotinamide adenine dinucleotide phosphate reduced + O2 + Lathosterol → 2 H2O + NADP+ + 7_Dehydrocholesterol  (E.R.)
   Genes: LdBPK_231560

3. 3-hydroxy-3-methylglutaryl-CoA synthase (HMGS), EC 2.3.3.10
   Acetyl_CoA + H2O + Acetoacetyl_CoA → Coenzyme_A + H + Hydroxymethylglutaryl_CoA  (mitochondria)
   Genes: LdBPK_242200

4. Hydroxymethylglutaryl CoA reductase (HMGCOARi), EC 1.1.1.34
   2 H + 2 Nicotinamide adenine dinucleotide phosphate reduced + Hydroxymethylglutaryl_CoA → Coenzyme_A + 2 NADP+ + R_Mevalonate  (mitochondria)
   Genes: LdBPK_303230

5. Hydroxymethylglutaryl CoA reductase (HMGCOARx), EC 1.1.1.34
   2 H + 2 Nicotinamide adenine dinucleotide phosphate reduced + Hydroxymethylglutaryl_CoA → 2 NADP+ + Coenzyme_A + R_Mevalonate  (glycosome)
   Genes: LdBPK_303230

6. mevalonate kinase (MEVKx), EC 2.7.1.36
   ATP + R_Mevalonate → ADP + H + R 5 Phosphomevalonate  (glycosome)
   Genes: LdBPK_310580

7. phosphomevalonate kinase (PMEVKx), EC 2.7.4.2
   ATP + R 5 Phosphomevalonate → ADP + R 5 Diphosphomevalonate  (glycosome)
   Genes: LdBPK_151510

8. diphosphomevalonate decarboxylase (DPMVDx), EC 4.1.1.33
   ATP + R 5 Diphosphomevalonate → ADP + CO2 + Phosphate + Isopentenyl_diphosphate  (glycosome)
   Genes: LdBPK_180020

9. dimethylallyltranstransferase (DMATTx), EC 2.5.1.1
   Dimethylallyl_diphosphate + Isopentenyl_diphosphate → Diphosphate + Geranyl_diphosphate  (glycosome)
   Genes: LdBPK_221210 or LdBPK_281430

10. farnesyl pyrophosphate synthase (GRTTx), EC 2.5.1.10
   Isopentenyl_diphosphate + Geranyl_diphosphate → Diphosphate + Farnesyl_diphosphate  (glycosome)
   Genes: LdBPK_221210

11. Squalene synthase (SQLSg), EC 2.5.1.21
   H + Nicotinamide adenine dinucleotide phosphate reduced + 2 Farnesyl_diphosphate → 2 Diphosphate + NADP+ + Squalene  (glycosome)
   Genes: LdBPK_313050

12. isopentenyl-diphosphate D-isomerase (IPDDIg), EC 5.3.3.2
   Isopentenyl_diphosphate ⇌ Dimethylallyl_diphosphate  (glycosome)
   Genes: LdBPK_355300

13. mevalonate kinase (MEVK), EC 2.7.1.36
   ATP + R_Mevalonate → ADP + H + R 5 Phosphomevalonate  (cytosol)
   Genes: LdBPK_310580

14. phosphomevalonate kinase (PMEVK), EC 2.7.4.2
   ATP + R 5 Phosphomevalonate → ADP + R 5 Diphosphomevalonate  (cytosol)
   Genes: LdBPK_151510

15. diphosphomevalonate decarboxylase (DPMVD), EC 4.1.1.33
   ATP + R 5 Diphosphomevalonate → ADP + Phosphate + CO2 + Isopentenyl_diphosphate  (cytosol)
   Genes: LdBPK_180020

16. dimethylallyltranstransferase (DMATT), EC 2.5.1.1
   Dimethylallyl_diphosphate + Isopentenyl_diphosphate → Diphosphate + Geranyl_diphosphate  (cytosol)
   Genes: LdBPK_221210 or LdBPK_281430

17. farnesyl pyrophosphate synthase (GRTT), EC 2.5.1.10
   Isopentenyl_diphosphate + Geranyl_diphosphate → Diphosphate + Farnesyl_diphosphate  (cytosol)
   Genes: LdBPK_221210

18. isopentenyl-diphosphate D-isomerase (IPDDI), EC 5.3.3.2
   Isopentenyl_diphosphate ⇌ Dimethylallyl_diphosphate  (cytosol)
   Genes: LdBPK_355300

19. Squalene epoxidase, endoplasmic reticular (SQer), EC 1.14.99.7
   H + Nicotinamide adenine dinucleotide phosphate reduced + O2 + Squalene → H2O + NADP+ + S Squalene 2 3 epoxide  (E.R.)
   Genes: LdBPK_131360

20. lanosterol synthase (ERG7) (LNSTLSr), EC 5.4.99.7
   S Squalene 2 3 epoxide → Lanosterol  (E.R.)
   Genes: LdBPK_060670

21. Sterol 14-demethylase (ERG11) (ST14DMr), EC 1.14.13.70
   2 H + 3 Nicotinamide adenine dinucleotide phosphate reduced + 3 O2 + Lanosterol → 4 H2O + 3 NADP+ + 4 4 dimethylcholesta 8 14 24 trienol + Formate  (E.R.)
   Genes: LdBPK_111100

22. C-14 sterol reductase (C14STRr), EC 1.3.1.70
   H + Nicotinamide adenine dinucleotide phosphate reduced + 4 4 dimethylcholesta 8 14 24 trienol → NADP+ + 4 4 dimethylzymosterol  (E.R.)
   Genes: LdBPK_322470

23. C-4 sterol methyl oxidase (4,4-dimethylzymosterol) (C4STMO1r), EC 1.14.13.72
   2 H + 3 Nicotinamide adenine dinucleotide phosphate reduced + 4 4 dimethylzymosterol + 3 O2 → 4 H2O + 3 NADP+ + 4 Methylzymosterol intermediate 1  (E.R.)
   Genes: LdBPK_362670

24. C-3 sterol dehydrogenase (4-methylzymosterol) (C3STDH1r), EC 5.3.3.1
   4 Methylzymosterol intermediate 1 + NAD+ → CO2 + 4 Methylzymosterol intermediate 2 + Nicotinamide adenine dinucleotide reduced  (E.R.)
   Genes: LdBPK_060350

25. C -3 sterol keto reductase  methylzymosterol (C3STKR1r), EC 5.3.3.1
   H + Nicotinamide adenine dinucleotide phosphate reduced + 4 Methylzymosterol intermediate 2 → NADP+ + 4alpha_Methylzymosterol  (E.R.)

26. C-4 sterol methyl oxidase (4-methylzymosterol) (C4STMO2r), EC 1.14.13.72
   2 H + 3 Nicotinamide adenine dinucleotide phosphate reduced + 4alpha_Methylzymosterol + 3 O2 → 4 H2O + 3 NADP+ + zymosterol intermediate 1  (E.R.)
   Genes: LdBPK_362670

27. C-3 sterol dehydrogenase (zymosterol) (C3STDH2r), EC 5.3.3.1
   NAD+ + zymosterol intermediate 1 → CO2 + Nicotinamide adenine dinucleotide reduced + zymosterol intermediate 2  (E.R.)
   Genes: LdBPK_060350

28. C-3 sterol  ketoreductase  zymosterol (C3STKR2r)
   H + Nicotinamide adenine dinucleotide phosphate reduced + zymosterol intermediate 2 → NADP+ + Zymosterol  (E.R.)

29. 3-beta-hydroxysteroid-delta(8),delta(7)-isomerase (EBP1r), EC 5.3.3.5
   Zymosterol → Cholesta 7 24 dien 3beta ol  (E.R.)
   Genes: LdBPK_161410

30. Lathosterol oxidase (LSTO1r), EC 1.14.21.6
   H + Nicotinamide adenine dinucleotide phosphate reduced + O2 + Cholesta 7 24 dien 3beta ol → 2 H2O + NADP+ + 7_Dehydrodesmosterol  (E.R.)
   Genes: LdBPK_231560

31. cholestenol delta-isomerase, lumped reaction (CHLSTIr), EC 5.3.3.5
   S Adenosyl L methionine + Zymosterol + O2 → H + 2 H2O + S Adenosyl L homocysteine + Ergosta 5 7 22 24 28 tetraen 3beta ol  (E.R.)
   Genes: LdBPK_161410

32. C-s24 sterol reductase, endoplamic reticular (C24STRer), EC 1.3.1.71
   H + Nicotinamide adenine dinucleotide phosphate reduced + Ergosta 5 7 22 24 28 tetraen 3beta ol → NADP+ + Ergosterol  (E.R.)
   Genes: LdBPK_330730

33. sterol 24-c-methyltransferase (SAM24MTr), EC 2.1.1.41
   S Adenosyl L methionine + Zymosterol → H + S Adenosyl L homocysteine + 24 Methylene 5alpha cholest 8 en 3beta ol  (E.R.)
   Genes: LdBPK_362520 or LdBPK_362510

34. C-8 sterol isomerase (C8STIr)
   24 Methylene 5alpha cholest 8 en 3beta ol → episterol  (E.R.)
   Genes: LdBPK_292250

35. C-5 sterol desaturase (C5STDSr), EC 1.14.19.20
   H + Nicotinamide adenine dinucleotide phosphate reduced + O2 + episterol → 2 H2O + NADP+ + ergosta 5 7 24 28 trienol  (E.R.)
   Genes: LdBPK_310620

36. C-3 sterol desaturase (C22STDSr)
   H + Nicotinamide adenine dinucleotide phosphate reduced + O2 + ergosta 5 7 24 28 trienol → 2 H2O + NADP+ + Ergosta 5 7 22 24 28 tetraen 3beta ol  (E.R.)

37. Squalene synthase (SQLS), EC 2.5.1.21
   H + Nicotinamide adenine dinucleotide phosphate reduced + 2 Farnesyl_diphosphate → NADP+ + 2 Diphosphate + Squalene  (mitochondria)
   Genes: LdBPK_313050

38. methylglutaconyl CoA hydratase (MGCOAH), EC 4.2.1.18
   H2O + 3 Methylglutaconyl CoA ⇌ Hydroxymethylglutaryl_CoA  (cytosol)
   Genes: LdBPK_350360

Genes: LdBPK_322470, LdBPK_330730, LdBPK_060350, LdBPK_362670, LdBPK_310620, LdBPK_292250, LdBPK_221210, LdBPK_281430, LdBPK_180020, LdBPK_161410, LdBPK_242200, LdBPK_303230, LdBPK_060670, LdBPK_231560, LdBPK_310580, LdBPK_151510, LdBPK_362520, LdBPK_362510, LdBPK_131360, LdBPK_313050, LdBPK_111100, LdBPK_350360, LdBPK_355300